MNXR182616: Digalactosyldiacylglycerol synthase

Reaction: UDP (MNXM1102128) + 1-18:1-2-16:0-digalactosyldiacylglycerol (MNXM13871) = UDP-alpha-D-galactose (MNXM1104754) + 1-(9Z,12Z,15Z)-octadecatrienoyl-2-(7Z,10Z,13Z)-hexadecatrienoyl-3-O-(beta-D-galactosyl)-sn-glycerol (MNXM62079)
Not balanced or not checked.
EC numbers: 2.4.1.241 (digalactosyldiacylglycerol synthase)

The same reaction in each source database:
- ModelSEED rxn38926 (Digalactosyldiacylglycerol synthase; RXN-1225.c.chlamyexp.CPD-2190_CPD-8160): UDP-galactose + 10 H+ + 1-(9Z,12Z,15Z-octadecatrienoyl)-2-(7Z,10Z,13Z-hexadecatrienoyl)-3-O-beta-D-galactosyl-sn-glycerol = UDP + 1-18:1-2-16:0-digalactosyldiacylglycerol
